Text mining of the figure suggests these Homo sapiens genes: SMN1, SPINK5, TNF, IL13

Caption: Innate immunity and the mucosa. (A) Pathogenesis of leaky gut. The mucosal barrier normally restricts passage of luminal contents, including microbes and their products, but a small fraction of these materials do cross the tight junction. This diagram shows how DCs and macrophages react to these materials. These innate immune cells release cytokines that exert proinflammatory (TNF and interferon-γ) and anti-inflammatory (IL-13) effects. If proinflammatory signals dominate and signal to the ME, MLCK can be activated to cause barrier dysfunction through the leak pathway, allowing an increase in the amount of luminal material presented to immune cells. In the absence of appropriate immune regulation, immune activation may cause further proinflammatory immune activation, cytokine release, and barrier loss, resulting in a self-amplifying cycle that can result in disease. (B) Neutrophil collateral damage from neutrophil extracellular traps (NET) formation. Neutrophil lysis after phagocytosis. Cytolysis is programmed (eg, necroptosis) or caused by direct damage. Neutrophil lysis is caused by cytolytic toxins, pore-forming agents, physical injury, or frustrated phagocytosis. This can result in the formation of NETs during neutrophil lysis. Hydrolytic enzymes–DNA complexes are released in the NETs, enhancing the proinflammatory response and tissue destruction, contributing to collateral damage and disease. IFN, interferon; M, macrophage; MLCK, myosin light chain kinase.
Paper: Mucosal Immune System of Cattle. Christopher Chase, et al. Vet Clin North Am Food Anim Pract. 2019 Nov;35(3):431-451. PMC7126126, F6
Pathway figure: Innate immunity and the mucosa
